2-deoxy-D-ribose 1-phosphate degradation in Mycobacterium tuberculosis (strain ATCC 25618 / H37Rv)

Class: Carbohydrate degradation

Sub-pathway: D-glyceraldehyde 3-phosphate and acetaldehyde from 2-deoxy-alpha-D-ribose 1-phosphate
Step 2 of 2: Deoxyribose-phosphate aldolase, gene deoC (Rv0478), UniProt P9WP03, EC 4.1.2.4
  2-deoxy-D-ribose 5-phosphate = D-glyceraldehyde 3-phosphate + acetaldehyde [RHEA:12821]
  Location: Cytoplasm
  Function: Catalyzes a reversible aldol reaction between acetaldehyde and D-glyceraldehyde 3-phosphate to generate 2-deoxy-D-ribose 5-phosphate.
  Evidence for the pathway: by sequence model
